SLC37A4 (HGNC:4061)
GO-CAM causal activity model. Organism: Homo sapiens.
Gene products: SLC37A4

Activities:
1. glucose 6-phosphate:phosphate antiporter activity, enabled by SLC37A4 [direct assay: PMID 18337460]